GDP sugars

Source: MetaCrop pathway diagram (crop plants)
Compartment: cytosol

Processes:
1. GDP-glucose + diphosphate <=> D-glucose 1-phosphate + GTP
   catalysed by: glucose-1-phosphate guanylyltransferase (EC 2.7.7.34)
2. D-glucose 1-phosphate <=> D-glucose 6-phosphate
   catalysed by: phosphoglucomutase (alpha-D-glucose-1,6-bisphosphate-dependent) (EC 5.4.2.2)
3. D-glucose 6-phosphate <=> D-fructose 6-phosphate
   catalysed by: glucose-6-phosphate isomerase (EC 5.3.1.9)
4. D-fructose 6-phosphate <=> D-mannose 6-phosphate
   catalysed by: mannose-6-phosphate isomerase (EC 5.3.1.8)
5. D-mannose 6-phosphate <=> alpha-D-mannose 1-phosphate
   catalysed by: phosphomannomutase (EC 5.4.2.8)
6. GTP + alpha-D-mannose 1-phosphate => GDP-D-mannose + GDP
   catalysed by: mannose-1-phosphate guanylyltransferase (EC 2.7.7.13)
7. GDP + alpha-D-mannose 1-phosphate => GDP-D-mannose + orthophosphate
   catalysed by: mannose-1-phosphate guanylyltransferase (GDP) (EC 2.7.7.22)
8. GDP-D-mannose => H2O + GDP-4-dehydro-6-deoxy-D-mannose
   catalysed by: GDP-mannose 4,6-dehydratase (EC 4.2.1.47)
9. NADPH + GDP-4-dehydro-6-deoxy-D-mannose + H+ => GDP-L-fucose + NADP+
   catalysed by: GDP-L-fucose synthase (EC 1.1.1.271)
10. GDP-D-mannose <=> GDP-L-galactose
   catalysed by: GDP-mannose 3,5-epimerase (EC 5.1.3.18)
